N-acetyl-S-(2-succino)cysteine monooxygenase
KEGG ortholog K24116
Symbol: scmK
EC: 1.14.-.-

## Functional classification
* KEGG Orthology (KO) > Not Included in Pathway or Brite > Unclassified: metabolism > Enzymes with EC numbers

## Genes in model organisms
* Bacillus subtilis subsp. subtilis 168: yxeK

## Cross-references
* COG: COG2141

## References
* Niehaus TD et al. Identification of a metabolic disposal route for the oncometabolite S-(2-succino)cysteine in Bacillus subtilis. J Biol Chem 293:8255-8263 (2018) PMID:29626092
